Organism: Homo sapiens

Regulation collected from pathway and interaction resources:
PRKCG (Protein kinase C gamma type) acts on [this gene product] [REACH, iPTMnet; PMID 24708409]
Signalling regulators without a cited paper, each activates [this gene product]: PLPP2 [Wang]
AR (Androgen receptor) regulates transcription of [this gene product] [HTRIdb; PMID 20610535]
CREB5 (Cyclic AMP-responsive element-binding protein 5) activates (majority of sources) or inhibits [this gene product] [SIGNOR, TRRUST, DoRothEA confidence D; PMID 21132541]

Intercellular roles and location: intracellular

Target: DGKG
Identifier: P49619
Protein name: Diacylglycerol kinase gamma